IL3-mediated signaling pathway (Human)
Organism: Homo sapiens
Type: Gene Ontology causal activity model
Gene products: CSF2RB, IL3, IL3RA, JAK2, STAT5A

Activities:
1. cytokine activity, enabled by IL3 [PMID 35281014]
   occurs in: extracellular region [PMID 35281014]
   part of: interleukin-3-mediated signaling pathway [PMID 35281014]
   directly positively regulates (+) step 2 (IL3RA interleukin-3 receptor activity) [PMID 29374162]

2. interleukin-3 receptor activity, enabled by IL3RA [PMID 29374162]
   occurs in: plasma membrane [PMID 29374162]
   part of: interleukin-3-mediated signaling pathway [PMID 8649415]
   directly positively regulates (+) step 3 (CSF2RB coreceptor activity) [PMID 8649415]

3. coreceptor activity, enabled by CSF2RB [PMID 8649415]
   input: JAK2 [PMID 8007942]
   occurs in: plasma membrane [PMID 1396555]
   part of: interleukin-3-mediated signaling pathway [PMID 8649415]
   directly positively regulates (+) step 4 (JAK2 protein tyrosine kinase activity) [PMID 8007942]

4. protein tyrosine kinase activity, enabled by JAK2 [PMID 8007942]
   occurs in: extrinsic component of plasma membrane [PMID 8007942]
   part of: interleukin-3-mediated signaling pathway [PMID 8007942]
   directly positively regulates (+) step 5 (STAT5A DNA-binding transcription factor activity)

5. DNA-binding transcription factor activity, enabled by STAT5A [PMID 9516478]
   occurs in: nucleus [PMID 9516478]
   part of: interleukin-3-mediated signaling pathway [PMID 22102340]